# ACHE (G2) homodimer

Organism: Homo sapiens
Source: CORUM
Cell line: human muscle
Purification: cosedimentation through density gradient
Reference: PMID 761642

Acetylcholinesterase can be fractionated, by differential sedimentation in density gradients, into several stable molecular forms. These molecules do not appear to differ in their catalytic activity per active site, but correspond to different quaternary associations. It is very likely that the aggregating properties which are characteristic of the collagen-tailed asymmetric molecules of acetylcholinesterase, allow the binding of this enzyme to polyanionic components of the basal lamina. There are three globular forms, which are monomers (G1;4S), dimers (G2; 6S) and tetramers (G4; 10S) of the catalytic subunits, and three asymmetric tailed form, containing one, two or three tetramers (A4; 9S; A8; 13S; A12; 16S).

Subunits (1):
- ACHE (acetylcholinesterase (Yt blood group)): Acetylcholinesterase; 2 copies

Synonyms: ACHE (homodimeric globular form)
Functions: acetylcholinesterase activity; protein homodimerization activity
Disease: ACHE is involved in neuromuscular diseases.
Drugs: Physostigmine inhibits G4 and G1 forms with similar potency. Unlike donepezil and galantamine that selectively inhibit acetylcholinesterase (AChE; EC 3.1.1.7), rivastigmine is a unique cholinesterase inhibitor with both AChE and butyrylcholinesterase (BuChE; EC 3.1.1.8) inhibitory activity. Rivastigmine is a pseudo-irreversible, carbamate-type, brain-selective inhibitor (PMID: 28458525). Huperzine A preferentially inhibited tetrameric acetylcholinesterase (G4 form), while tacrine and rivastigmine preferentially inhibited monomeric acetylcholinesterase (G1 form). Donepezil showed pronounced selectivity for G1 acetylcholinesterase in striatum and hippocampus, but not in cortex (PMID: 12445575). Tacrine can disrupt the proper trafficking of proline-rich membrane anchor-linked tetrameric acetylcholinesterase (AChE) in the endoplasmic reticulum (ER). The exposure of tacrine in cells expressing AChE, e.g., neurons, caused an accumulation of the misfolded AChE in the ER. This misfolded enzyme was not able to transport to the Golgi/plasma membrane, which subsequently induced ER stress and its downstream signaling cascade of unfolded protein response (PMID: 34531295, 34880083). Tacrine was withdrawn from the market in 2013 due to its hepatotoxicity (PMID: 31311169).
